Grxcr2 (MGI:MGI:2685697)
Organism: Mus musculus
Type: Gene Ontology causal activity model

Annotated activities:
- Grxcr2 acts causally upstream of or within protein localization to organelle [mutant phenotype: PMID 30380417]
- Grxcr2 acts causally upstream of or within inner ear receptor cell stereocilium organization [mutant phenotype: PMID 30380417]
- Grxcr2 acts causally upstream of or within sensory perception of sound [mutant phenotype: PMID 30380417]
- Grxcr2 acts causally upstream of or within auditory receptor cell stereocilium organization [genetic interaction: PMID 30380417]
- Grxcr2 has protein binding; input Tprn [physical interaction: PMID 30380417]
Other statements:
- Grxcr2 (located in microvillus) [sequence orthology: GO_REF:0000008]
- Grxcr2 (located in stereocilium base (part of auditory hair cell)) [direct assay: PMID 30380417]
- Grxcr2 (located in stereocilium shaft (part of auditory hair cell)) [direct assay: PMID 30380417]